Relations of Homo sapiens OR4C16 in Comparative Toxicogenomics Database, through Pathway Commons
This database curates links between chemicals and genes. Its gene-to-gene pairs are inferred by rule, often only because both genes are linked to the same chemical, so the cited papers may not show a direct effect.

OR4C16 is affected by CGP 52608 [PMID 28238834]; aflatoxin B1 [PMID 27153756]; amiodarone [PMID 19774075].
OR4C16 is in a complex with RORA.